Reaction class: C1b-C1b:C6a+*-*+C8y:C5a-C5a
KEGG reaction class RC02933 (atom-type changes at the reaction centre, the different atoms and the matched atoms)

Substrate-product pairs
  Malonyl-CoA / 3,5-Dihydroxyphenylacetyl-CoA

Reactions
  4 Malonyl-CoA <=> 3,5-Dihydroxyphenylacetyl-CoA + 3 CoA + 4 CO2 + H2O (R06625)
